# Omg
Organism: Mus musculus
Protein name: Oligodendrocyte-myelin glycoprotein

Receptors in cell-cell communication lists:
Lingo1 (Leucine-rich repeat and immunoglobulin-like domain-containing nogo receptor-interacting protein 1): listed by Baccin 2020, Cain 2020, CellTalkDB, ConnectomeDB2025, LIANA mouse consensus, NicheNet v1, Skelly 2018; inferred from the human pair; membrane ligand; curators' verdict: not expressed; PMID 21059749, 14966521
Rtn4r (Reticulon-4 receptor): listed by Cain 2020, CellTalkDB, ConnectomeDB2025, LIANA mouse consensus, NicheNet v1, Skelly 2018; inferred from the human pair; predicted; PMID 21059749, 12068310, 15548666, 12839991
Ngfr (Tumor necrosis factor receptor superfamily member 16): listed by Cain 2020, CellTalkDB, LIANA mouse consensus, NicheNet v1, Skelly 2018; predicted; PMID 12422217
Rtn4rl1 (Reticulon-4 receptor-like 1): listed by Cain 2020, CellTalkDB, ConnectomeDB2025, LIANA mouse consensus, Skelly 2018; inferred from the human pair; PMID 12068310
Tnfrsf1b (Tumor necrosis factor receptor superfamily member 1B): listed by Cain 2020, LIANA mouse consensus, NicheNet v1, Skelly 2018
Ptprd (Receptor-type tyrosine-protein phosphatase delta): listed by ConnectomeDB2025; inferred from the human pair; PMID 36178190
Ptprf (Receptor-type tyrosine-protein phosphatase F): listed by ConnectomeDB2025; inferred from the human pair; PMID 36178190
Ptprs (Receptor-type tyrosine-protein phosphatase S): listed by ConnectomeDB2025; inferred from the human pair; PMID 36178190
Ptpru (Receptor-type tyrosine-protein phosphatase U): listed by ConnectomeDB2025; inferred from the human pair; PMID 36178190